JAK2 (Janus kinase 2)
Signalling relations curated in SPIKE. Organism: Homo sapiens.

Member of: JAK (family)
Upstream: EPO-EPOR activates (+) JAK2 by physical interaction [Berkingali 2008, PMID 18672044] [Witthuhn 1993, PMID 8343951]
Upstream: IFNR - Type II activates (+) JAK2 by physical interaction [Decker 2005, PMID 16110316]
Upstream: IL3RA activates (+) JAK2 by physical interaction [Murray 2007, PMID 17312100]
Upstream: GHR activates (+) JAK2 by physical interaction [Murray 2007, PMID 17312100]
Upstream: PRLR activates (+) JAK2 by physical interaction [Murray 2007, PMID 17312100]
Upstream: LEPR activates (+) JAK2 by physical interaction [Murray 2007, PMID 17312100]
Upstream: IL5RA activates (+) JAK2 by physical interaction [Murray 2007, PMID 17312100]
Upstream: PTPN12 inhibits (-) JAK2 by dephosphorylation [Horsch 2001, PMID 11731619]
Upstream: JAK2 activates (+) JAK2 by phosphorylation [Argetsinger 2004, PMID 15143187]
Upstream: JAK2 inhibits (-) JAK2 by phosphorylation [Argetsinger 2004, PMID 15143187]
Upstream: ABL1 activates (+) JAK2 by phosphorylation [Xie 2001, PMID 11593427] [Colicelli 2010, PMID 20841568]
Downstream: JAK2 activates (+) EPOR by phosphorylation [Fisher 2003, PMID 12524467] [Berkingali 2008, PMID 18672044]
Downstream: JAK2 activates (+) STAT3 by phosphorylation [Yu 2003, PMID 12595539]
Downstream: JAK2 activates (+) H3 by phosphorylation, acting on H3C7 [Dawson 2009, PMID 19783980]
Downstream: JAK2 activates (+) JAK2 by phosphorylation [Argetsinger 2004, PMID 15143187]
Downstream: JAK2 inhibits (-) JAK2 by phosphorylation [Argetsinger 2004, PMID 15143187]
Downstream: JAK2 activates (+) STAM by phosphorylation [Takeshita 1997, PMID 9133424]
Downstream: JAK2 inhibits (-) PPP2CA by phosphorylation [Yokoyama 2001, PMID 11440634]
Interacts with: IL5RA [PMID 11823534]; SHC1 [PMID 9126968]; DNM2 [PMID 16556602]; HES1 [PMID 15156153]; TEC [PMID 9178903]; TNFRSF1A [PMID 9510175]; STAT3 [PMID 15156153]; NCK1 [PMID 17474147]; STAM2 (IP) [PMID 16713569]; ALK (Y2H) [PMID 17145710]; BRCA1 (IP) [PMID 11163768, 16713569]; EGFR [PMID 16273093]; IL4R [PMID 8609418]; CSF2RB [PMID 7602114]; IL3RA [PMID 15988755]; HES5 [PMID 15156153]; PTPN12 [PMID 11731619]; PTPN1 [PMID 11694501]; ERBB3 [PMID 16273093]; FYN (IP) [PMID 16713569]; PIK3R1 [PMID 17474147]; PLCG1 [PMID 17474147]; PPP2CA [PMID 7651724]; G3BP1 (IP) [PMID 15743820]; SOCS1 [PMID 10975987]
Interacts with: STAM [PMID 9133424]; KIT [PMID 8611693]; IL6ST [PMID 8174677]; LEPR (Y2H) [PMID 17145710]; MDK (IP) [PMID 16713569]; DNAJA3 (IP) [PMID 16713569]